Pathway figure: Cis Interactions between Notch and Delta Generate Mutually Exclusive Signaling States
Paper: Cis Interactions between Notch and Delta Generate Mutually Exclusive Signaling States. David Sprinzak, et al. Nature. 2010 May 6;465(7294):86-90. PMC2886601, Figure 1
Text mining of the figure suggests these Homo sapiens genes: NOTCH2, ECI1, NOTCH4, NOTCH3, NOTCH1

Caption: (A) Notch (blue) and Delta (red) interactions are indicated schematically. (B) Notch activity integrates cis- and trans-Delta. (C) CHO-K1 cell line for analyzing Notch activity. (C) The hN1G4esn cell line stably incorporates a variant of hNotch1 in which the activator Gal4esn replaces Notch ICD. This cell line also contains genes for Histone 2B (H2B)-Citrine (YFP) reporter controlled by a UAS promoter, a Tet-inducible Delta-mCherry fusion protein, and a constitutively expressed H2B-Cerulean (CFP) for image segmentation (not shown). A similar cell line expressing full length hNotch1 (hN1 cell line) was also analyzed (). These cells exhibit no detectable endogenous Notch or Delta activities. Notch-Delta interactions are indicated schematically and do not represent molecular interaction mechanisms.
